Tritolyl Phosphates
Rattus norvegicus, Comparative Toxicogenomics Database, MeSH D014317

Tritolyl Phosphates results in decreased expression of mRNA:
- Gabra1, Gad1, Gad2, Grin1, Grin2a, Mbp, Nefh, Slc18a2, Slc6a3, Syn1 (PMID 33078273)

Tritolyl Phosphates results in increased expression of mRNA:
- Aif1, Csf1r, Grin2c, Il6, S100b (PMID 33078273)

Tritolyl Phosphates affects the expression of mRNA:
- Gfap, Mag (PMID 33078273)

Tritolyl Phosphates results in decreased activity of protein:
- Ache (PMID 32662595)

Tritolyl Phosphates results in increased activity of protein:
- Casp3 (PMID 32662595)

Effects on cell and tissue processes:
- Tritolyl Phosphates results in increased apoptotic process, in PC12 Cells (PMID 32662595)
- Tritolyl Phosphates inhibits the reaction [Triiodothyronine results in increased cell population proliferation], in Pituitary Gland, Cell Line, Tumor (PMID 26701863)
- Tritolyl Phosphates results in decreased cellular metabolic process, in Brain, Neurons, Cells, Cultured (PMID 33078273)
- Tritolyl Phosphates results in decreased cellular metabolic process, in PC12 Cells (PMID 32662595)
- Tritolyl Phosphates results in increased lactate dehydrogenase activity, in PC12 Cells (PMID 32662595)
